Caption: Metabolic pathway of butanoate metabolism in Halomonas sp. KM-1
Paper: Efficient production and secretion of oxaloacetate from Halomonas sp. KM-1 under aerobic conditions. Asuka Hannya, et al. AMB Express. 2017;7:209. PMC5698238, Fig. 4
Pathway figure: Metabolic pathway of butanoate metabolism in Halomonas sp
